Hydrogen Peroxide
Platichthys flesus, Comparative Toxicogenomics Database, MeSH D006861

Hydrogen Peroxide results in decreased activity of protein:
- G6PD (PMID 11856576)
